Organism: Bos taurus
Type: enzyme
General function: Involved in electron carrier activity

Associated metabolites:
Heme

Protein: Cytochrome P450 1A1 (UniProt Q863H7, BMDBP01422)